A compound

Properties
- Formula: C15H12O
- Exact mass: 208.0888
- Mol weight: 208.25

Reactions
- this compound <=> Flavanone (R07344, EC 5.5.1.6)

Name of this compound: Chalcone
KEGG compound C15589

Comment
- Generic compound in reaction hierarchy

Cross-references
- PubChem: 17396581
- ChEBI: 23086 48965
- J-GLOBAL: J4.699J
